Reaction: H2O + Immunoglobulin G2 <-> Peptide (SABIO-RK)

Streptococcus pyogenes:
  H2O + Immunoglobulin G2 => Peptide; rate law Michaelis-Menten; recombinant; 22 °C; Kd(Immunoglobulin G2) 3.2e-05 M, Km(Immunoglobulin G2) 1.89e-05 M, concentration(Immunoglobulin G2) 2e-06 M, Vmax 1.5e-12 mol/s, kcat 0.02 s^-1, concentration(unknown compound) 5e-08 M
  H2O + Immunoglobulin G2 => Peptide; rate law Michaelis-Menten; recombinant; 22 °C; concentration(unknown compound) 5e-08 M, kcat 0.03 s^-1, Kd(Immunoglobulin G2) 2e-09 M, concentration(Immunoglobulin G2) 2e-06 M, Vmax 3.167e-12 mol/s, Km(Immunoglobulin G2) 1.01e-05 M
  Immunoglobulin G2 + H2O => Peptide; rate law Michaelis-Menten; recombinant; 22 °C; concentration(Immunoglobulin G2) 2e-06 M, concentration(unknown compound) 5e-08 M, Km(Immunoglobulin G2) 1.12e-05 M, kcat 0.03 s^-1, Kd(Immunoglobulin G2) 2.1e-09 M, Vmax 2.667e-12 mol/s